UGT2A2 (Homo sapiens): relations recorded in Comparative Toxicogenomics Database

UGT2A2 is affected by Nor-9-carboxy-delta9-THC [PMID 30521419]; benzo[a]pyrene [PMID 27901495]; benzo[e]pyrene [PMID 30157460]; methapyrilene [PMID 30157460]; valproic acid [PMID 29154799].